Pathway figure: Leaf Transcriptome Analysis of Broomcorn Millet Uncovers Key Genes and Pathways in Response to Sporisorium destruens
Paper: Leaf Transcriptome Analysis of Broomcorn Millet Uncovers Key Genes and Pathways in Response to Sporisorium destruens. Fei Jin, et al. Int J Mol Sci. 2021 Sep;22(17):9542. PMC8430493, F7

Caption: DEGs enriched in plant–pathogen interaction pathway. (A) DEGs related to Ca2+ in plant–pathogen interaction pathway. Expression related network diagram of DEGs enriched in plant–pathogen interaction pathway in R0 vs. R1 (B), S0 vs. S1 (C), and S1 vs. S2 (D).
